qinghuang
Homo sapiens, Comparative Toxicogenomics Database, MeSH C570774

Interactions in context:
- ASXL1 gene mutant form affects the susceptibility to qinghuang (PMID 29619748)
- [Drugs, Chinese Herbal co-treated with qinghuang] results in increased expression of DNMT1 protein (PMID 32215045)
- DNMT3A gene mutant form affects the susceptibility to qinghuang (PMID 29619748)
- SF3B1 gene mutant form affects the susceptibility to qinghuang (PMID 29619748)
- U2AF1 gene mutant form affects the susceptibility to qinghuang (PMID 29619748)
